chloroplast 16S ribosomal RNA
KEGG ortholog K26195
Symbol: rrn16

Pathways
- Ribosome (map03010)

Functional classification
- KEGG Orthology (KO) > Brite Hierarchies > Protein families: genetic information processing > Ribosome
- KEGG Orthology (KO) > Brite Hierarchies > RNA family > Non-coding RNAs
- Ribosome > Ribosomal RNAs > Plastid rRNA
- Non-coding RNAs > Ribosomal RNA > Plastid rRNA

Genes in model organisms
- Arabidopsis thaliana (thale cress): rrn16S, ArthCr088
- Oryza sativa japonica (Japanese rice): OrsajCr113, OrsajCr120

References
- Tohdoh N and Sugiura M. The complete nucleotide sequence of 16S ribosomal RNA gene from tobacco chloroplasts. Gene 17:213-8 (1982) PMID:7044901
